SBML model, repository ICB-DCM/solverstudy: panteleev2

Organism: Homo sapiens

Compartments: compartment (size 1)

Species
- TFPI: initial 2.4; UniProt P10646 TFPI
- VIIa_TF: initial 1; UniProt P13726 F3; UniProt P08709 F7
- VIIa_TF_X: initial 0; UniProt P00742 F10; UniProt P13726 F3; UniProt P08709 F7
- VIIa_TF_Xa: initial 0; UniProt P00742 F10; UniProt P13726 F3; UniProt P08709 F7
- VIIa_TF_Xa_TFPI: initial 0; UniProt P10646 TFPI; UniProt P00742 F10; UniProt P13726 F3; UniProt P08709 F7
- X: initial 170; UniProt P00742 F10
- Xa: initial 0; UniProt P00742 F10
- Xa_TFPI: initial 0; UniProt P10646 TFPI; UniProt P00742 F10
- Xa_TFPI_VIIa_TF: initial 0; UniProt P13726 F3; UniProt P08709 F7; UniProt P10646 TFPI; UniProt P00742 F10

Reactions
1. reaction_1: VIIa_TF + X <=> VIIa_TF_X
   rate = compartment * (k1 * X * VIIa_TF - k2 * VIIa_TF_X)
   with k2 = 770, k1 = 5
2. reaction_2: VIIa_TF_X => VIIa_TF_Xa
   rate = compartment * k1 * VIIa_TF_X
   with k1 = 420
3. reaction_3: VIIa_TF_Xa <=> VIIa_TF + Xa
   rate = compartment * (k1 * VIIa_TF_Xa - k2 * Xa * VIIa_TF)
   with k2 = 5, k1 = 770
4. reaction_4: TFPI + Xa <=> Xa_TFPI
   rate = compartment * (k1 * Xa * TFPI - k2 * Xa_TFPI)
   with k2 = 0.02, k1 = 0.054
5. reaction_5: Xa_TFPI + VIIa_TF <=> Xa_TFPI_VIIa_TF
   rate = compartment * (k1 * VIIa_TF * Xa_TFPI - k2 * Xa_TFPI_VIIa_TF)
   with k2 = 0.066, k1 = 0.44
6. reaction_6: TFPI + VIIa_TF_Xa <=> VIIa_TF_Xa_TFPI
   rate = compartment * (k1 * VIIa_TF_Xa * TFPI - k2 * VIIa_TF_Xa_TFPI)
   with k2 = 0, k1 = 10
7. reaction_7: VIIa_TF_Xa_TFPI <=> Xa_TFPI + VIIa_TF
   rate = compartment * (k1 * VIIa_TF_Xa_TFPI - k2 * VIIa_TF * Xa_TFPI)
   with k2 = 0, k1 = 0
8. reaction_8: VIIa_TF_Xa_TFPI <=> Xa_TFPI_VIIa_TF
   rate = compartment * (k1 * VIIa_TF_Xa_TFPI - k2 * Xa_TFPI_VIIa_TF)
   with k2 = 0, k1 = 0